MNXR132609: reaction in the MetaNetX namespace

Reaction: formaldehyde + Histone H3-K4 + H2O2 = Histone H3-[monomethyl]K4 + O2 + H2O
Not balanced or not checked.
EC numbers: 1.14.11

The same reaction in each source database:
- SABIO-RK 14082: H2O + O2 + Histone H3-[monomethyl]K4 = H2O2 + Formaldehyde + Histone H3-K4
